Ether lipid metabolism (pathway)

ModelSEED model template for Gram-negative bacteria, version 7. Each reaction is followed by the functional roles that bring it into a model.

1-Alkenylglycerophosphocholine + Acyl-CoA => CoA + H+ + Plasmenylcholine (rxn06313; conditional)
ATP + 1-Alkyl-sn-glycerol => ADP + 1-Alkyl-sn-glycero-3-phosphate (rxn06601; conditional)
Acetyl-CoA + 1-Alkyl-sn-glycero-3-phosphate => CoA + 2-Acetyl-1-alkyl-sn-glycero-3-phosphate (rxn06386; conditional)
H2O + 2-Acetyl-1-alkyl-sn-glycero-3-phosphate => Phosphate + H+ + 1-Alkyl-2-acetyl-sn-glycerol (rxn06385; conditional)
CDPcholine + 1-Alkyl-2-acetyl-sn-glycerol <=> CMP + H+ + 2-Acetyl-1-alkyl-sn-glycero-3-phosphocholine (rxn06652; conditional)
H2O + 2-Acetyl-1-alkyl-sn-glycero-3-phosphocholine <=> Acetate + H+ + 1-Alkyl-sn-glycero-3-phosphocholine (rxn03077; conditional)
Acetyl-CoA + 1-Alkyl-sn-glycero-3-phosphocholine => CoA + 2-Acetyl-1-alkyl-sn-glycero-3-phosphocholine (rxn02462; conditional)
1-Alkenylglycerophosphoethanolamine + Acyl-CoA => CoA + H+ + Plasmenylethanolamine (rxn06686; conditional)
H2O + Plasmenylethanolamine <=> Phosphoethanolamine + 1-Alkenyl-2-acylglycerol (rxn07258; conditional)
CDPcholine + 1-Alkenyl-2-acylglycerol <=> CMP + H+ + Plasmenylcholine (rxn06314; conditional)
H2O + 1-Alkenylglycerophosphoethanolamine <=> Phosphoethanolamine + 1-(1-Alkenyl)-sn-glycerol (rxn07257; conditional)
H2O + H+ + 1-Alkenylglycerophosphoethanolamine <=> Aminoethanol + 1-(1-Alkenyl)-sn-glycero-3-phosphate (rxn07265; conditional)
Acyl-CoA + 1-(1-Alkenyl)-sn-glycero-3-phosphate => CoA + H+ + 2-Acyl-1-(1-alkenyl)-sn-glycero-3-phosphate (rxn07259; conditional)
H2O + 2-Acyl-1-(1-alkenyl)-sn-glycero-3-phosphate => Phosphate + H+ + 1-Alkenyl-2-acylglycerol (rxn07260; conditional)
1-Alkyl-sn-glycero-3-phosphocholine + Acyl-CoA => CoA + H+ + 1-Radyl-2-acyl-sn-glycero-3-phosphocholine (rxn06379; conditional)
H2O + 2-Acyl-1-alkyl-sn-glycero-3-phosphate => Phosphate + H+ + 1-Alkyl-2-acylglycerol (rxn06610; conditional)
CDPethanolamine + 1-Alkyl-2-acylglycerol <=> CMP + 2 H+ + 1-Alkyl-2-acylglycerophosphoethanolamine (rxn07100; conditional)
NADP + 1-Alkyl-sn-glycero-3-phosphate <=> NADPH + H+ + O-Alkylglycerone phosphate (rxn06663; conditional)
Acyl-CoA + 1-Alkyl-sn-glycero-3-phosphate => CoA + H+ + 2-Acyl-1-alkyl-sn-glycero-3-phosphate (rxn06664; conditional)
Acyl-CoA + 1-Alkyl-2-acetyl-sn-glycerol => CoA + H+ + 1-O-Alkyl-2-acetyl-3-acyl-sn-glycerol (rxn06666; conditional)
CMP + 2 H+ + Plasmenylethanolamine <=> CDPethanolamine + 1-Alkenyl-2-acylglycerol (rxn07261; conditional)
H2O + H+ + Plasmenylethanolamine <=> Aminoethanol + 2-Acyl-1-(1-alkenyl)-sn-glycero-3-phosphate (rxn07262; conditional)
H+ + Choline + Plasmenylethanolamine <=> Aminoethanol + Plasmenylcholine (rxn07263; conditional)
CDPcholine + 1-Alkyl-2-acylglycerol <=> CMP + H+ + 1-Radyl-2-acyl-sn-glycero-3-phosphocholine (rxn07266; conditional)